MetaCyc pathway: phenylethyl acetate biosynthesis

1 reaction in ModelSEED biochemistry, ordered through shared intermediates.

1. rxn13371 | phenylethanol acetyltransferase | Acetyl-CoA + 2-phenylethanol <=> CoA + Phenethyl acetate | EC 2.3.1.224, 2.3.1.84; dG'0 0.1 +/- 0.6 kcal/mol (eQuilibrator)

Classes: Interconversions; Aromatic Compound Biosynthesis; Activation/Inactivation/Interconversion; Secondary Metabolite Biosynthesis